RAPGEF6: innate immunity interactions
Curated in InnateDB. Organism: Homo sapiens.

- RAPGEF6 interacts with EGR1 (physical association; RAPGEF6 dna). chromatin immunoprecipitation assay, monocyte, peripheral blood, PMID 19374776